MNXR149496: reaction in the MetaNetX namespace

Reaction: Aphidicol-16-ene = aphidicolin
Not balanced or not checked.
Compounds:
- Aphidicol-16-ene (MNXM1372024; chebi:29518), C20H32, charge 0, SMILES C=C1CC[C@]23C[C@H]1C[C@@H]2CC[C@H]1C(C)(C)CCC[C@@]13C
- aphidicolin (MNXM735894; chebi:2766), C20H34O4, charge 0, SMILES C[C@@]1(CO)[C@H](O)CC[C@@]2(C)[C@H]1CC[C@H]1C[C@@H]3C[C@@]12CC[C@]3(O)CO

The same reaction in each source database:
- KEGG R06317: Aphidicol-16-ene <=> Aphidicolin
